Organism: Escherichia coli K-12 MG1655
EC: 3.5.3.9
Location: Cytoplasmic
General function: Involved in hydrolase activity, acting on carbon-nitrogen (but not peptide) bonds, in linear amidines
Specific function: Involved in the anaerobic utilization of allantoin. Converts allantoate to (S)-ureidoglycolate and ammonia

Pathways:
allantoin degradation (anaerobic) (PW002050); glycolate and glyoxylate degradation (PW000827); Microbial metabolism in diverse environments (ec01120); Purine metabolism (ec00230)

Metabolites:
(S)-Ureidoglycolic acid; Allantoic acid; Ammonia; Ammonium; Carbon dioxide; Hydrogen ion; S-ureidoglycine; Ureidoglycine; Water

Gene Ontology:
Function: binding; catalytic activity; hydrolase activity; hydrolase activity, acting on carbon-nitrogen (but not peptide) bonds; hydrolase activity, acting on carbon-nitrogen (but not peptide) bonds, in linear amidines; protein binding
Process: metabolic process

References:
PMID 17362992, PMID 9278503, PMID 10601204, PMID 16738553

Protein: Allantoate amidohydrolase (allC, b0516, UniProt P77425); also called Allantoate deiminase